A biochemical reaction

[Equation]
Divinylprotochlorophyllide + NADPH + H+ <=> Protochlorophyllide + NADP+

[Compounds]
NADPH (C00005, C21H30N7O17P3)
NADP+ (C00006, C21H29N7O17P3)
H+ (C00080, H)
Protochlorophyllide (C02880, C35H32MgN4O5)
Divinylprotochlorophyllide (C11831, C35H30MgN4O5)

[Substrate-product pairs]
NADPH / NADP+ (RC00001)
Protochlorophyllide / Divinylprotochlorophyllide (RC01376)

[Pathways]
Porphyrin metabolism (map00860)
Metabolic pathways (map01100)
Biosynthesis of secondary metabolites (map01110)

The reaction described above: chlorophyllide-a:NADP+ oxidoreductase
KEGG reaction R06896

[Enzymes]
3,8-divinyl protochlorophyllide a 8-vinyl-reductase (NADPH) (EC 1.3.1.75)

[Orthologs]
divinyl chlorophyllide a 8-vinyl-reductase (DVR, K19073): Arabidopsis PCB2

[Cross-references]
RHEA: 48887
